Possible Homo sapiens genes, matched automatically to the figure's text: TSC2, TSC1, RHEB, EEF2K, EIF4E, EEF2

Caption: Model describing the regulation of protein synthesis by AMPK, Ca++ and Akt -signaling pathways. Phosphorylation of TSC2 by Akt induces activation of the Rheb GTPase and the mTORC1 pathway promoting protein synthesis. In contrast, phosphorylation of TSC2 by AMPK results in Rheb inactivation and mTORC1 inhibition. Activated mTORC1 phosphorylates and activates p70S6kinase and phosphorylates and inactivates eEF2kinase (an inhibitor of eEF2), resulting respectively in the stimulation of peptide translation and elongation. In addition, activated mTORC1 phosphorylates 4EBP1 which binds to and inhibits the initiation factor eIF4E. This in turn inhibits 4EBP1 binding to eIF4E and enhances its ability to initiate translation. Thus mTORC1 coordinates the regulation of protein synthesis at the levels of initiation, translation and elongation. Same colours indicate same level in signal transduction.
Paper: AMPK and the biochemistry of exercise: Implications for human health and disease. Erik A. Richter, et al. Biochem J. ;418(2):261-275. PMC2779044, F4
Pathway figure: Model describing the regulation of protein synthesis by AMPK, Ca++ and Akt -signaling pathways
